Possible Homo sapiens genes, matched automatically to the figure's text: GLS, IRF3, MAVS, DUOX2, TRAF3, IRF7
Possible Mus musculus genes, matched automatically to the figure's text: Gls, Irf3, Mavs, Duox2, Traf3, Irf7

Caption: ROS generation involved in RLRs signaling pathway. RIG-I and MDA5 are key sensors for viral RNA in the cytoplasm. RIG-I activation induced by ppp-RNA or IFN-γ can induce ROS accumulation. ROS induced by hemoglobin subunit beta (HB) and DUOX2 can trigger the activation of RLRs signaling pathway.
Paper: Roles of PRR-Mediated Signaling Pathways in the Regulation of Oxidative Stress and Inflammatory Diseases. Pengwei Li, et al. Int J Mol Sci. 2021 Jul;22(14):7688. PMC8306625, F4
Pathway figure: PRR-Mediated Signaling Pathways in the Regulation of Oxidative Stress and Inflammatory Diseases
